Regulon: ScrR regulon
Species: Shewanella frigidimarina NCIMB 400
Database: RegPrecise 3
Biological process: Sucrose utilization
Effector: Sucrose
Regulator family: LacI
Regulator locus tag: Sfri_3991
Regulog: ScrR - Shewanellaceae
Regulator type: Transcription factor
Regulation mode: repressor
Size: 5 genes in 4 operons
Method: comparative genomics reconstruction; positions are relative to the first gene's start codon

Regulated operons:
- omp(Scr)2. Site: AACTTAATCGAATAAGTT at -90 (score 6.6). Genes: omp(Scr)2 (Sfri_4008): predicted sucrose-specific TonB-dependent receptor.
- scrP. Site: AACTTAATCGATTAAGTT at -50 (score 7.1). Genes: scrP (Sfri_3990): Sucrose phosphorylase (EC 2.4.1.7).
- scrT. Site: AACTTAATCGATTAAGTT at -156 (score 7.1). Genes: scrT (Sfri_3989): Predicted sucrose permease, MFS family, FucP subfamily.
- omp(Scr)-scrK. Site: AACTTAATCGATTAAGTC at -147 (score 6.8). Genes: omp(Scr) (Sfri_3988): Predicted sucrose-specific TonB-dependent receptor; scrK (Sfri_3987): Fructokinase (EC 2.7.1.4).
